MNXR121306: tetracycline 11a-monooxygenase

Reaction: 11a-hydroxytigecycline + NADP(+) + H2O = H(+) + O2 + NADPH + tigecycline
Mass and charge balanced.
Compounds:
- 11a-hydroxytigecycline (MNXM165517; chebi:142709), C29H40N5O9, charge 1, SMILES CN(C)C1=C2C[C@H]3C[C@H]4[C@H]([NH+](C)C)C([O-])=C(C(N)=O)C(=O)[C@@]4(O)C(=O)[C@@]3(O)C(=O)C2=C(O)C(NC(=O)C[NH2+]C(C)(C)C)=C1
- NADP(+) (MNXM5; chebi:58349), C21H25N7O17P3, charge -3, SMILES NC(=O)C1=CC=C[N+]([C@@H]2O[C@H](COP(=O)([O-])OP(=O)([O-])OC[C@H]3O[C@@H](N4C=NC5=C4N=CN=C5N)[C@H](OP(=O)([O-])[O-])[C@@H]3O)[C@@H](O)[C@H]2O)=C1
- H2O (WATER; mnx:WATER), H2O, charge 0, SMILES [H]O[H]
- H(+) (MNXM1; mnx:PROTON), H, charge 1, SMILES [H+]
- O2 (MNXM735438; chebi:15379), O2, charge 0, SMILES O=O
- NADPH (MNXM738702; chebi:57783), C21H26N7O17P3, charge -4, SMILES NC(=O)C1=CN([C@@H]2O[C@H](COP(=O)([O-])OP(=O)([O-])OC[C@H]3O[C@@H](N4C=NC5=C4N=CN=C5N)[C@H](OP(=O)([O-])[O-])[C@@H]3O)[C@@H](O)[C@H]2O)C=CC1
- tigecycline (MNXM87222; chebi:142708), C29H40N5O8, charge 1, SMILES CN(C)C1=C2C[C@H]3C[C@H]4[C@H]([NH+](C)C)C([O-])=C(C(N)=O)C(=O)[C@@]4(O)C(O)=C3C(=O)C2=C(O)C(NC(=O)C[NH2+]C(C)(C)C)=C1
EC numbers: 1.14.13.231 (tetracycline 11a-monooxygenase)

The same reaction in each source database:
- MetaCyc RXN-17969: tigecycline + dioxygen + NADPH + H+ => 11-hydroxytigecycline + H2O + NADP+
- Rhea 61448: tigecycline + NADPH + O2 + H(+) = 11a-hydroxytigecycline + NADP(+) + H2O
- ModelSEED rxn41600: NADPH + O2 + H+ + GAR 936 = H2O + NADP + 11-hydroxytigecycline
